Kinetic measurements of one enzymatic reaction
Homo sapiens: enzyme, ABCC11 (Q96J66). Source: Transport of bile acids, sulfated steroids, estradiol 17-beta-D-glucuronide, and leukotriene C4 by human multidrug resistance protein 8 (ABCC11) (PMID 15537867).
  forward direction; cofactor ATP; rate law Michaelis-Menten; recombinant; pH 7.4, 37 °C; Vmax 5.283e-09 ± 2.833e-10 mol s^-1 g^-1, concentration(Methotrexate) 0 to 0.003 M, Vmax/Km(Methotrexate) 5e-06 l g^-1 s^-1, Km(Methotrexate) 0.000957 ± 2.8e-05 M
Leishmania major: enzyme. Source: Wild-type and drug-resistant Leishmania major hydrolyze methotrexate to N-10-methyl-4-deoxy-4-aminopteroate without accumulation of methotrexate polyglutamates (PMID 2476435).
  forward direction; tissue promastigote; 23 °C; Vmax 5.5e-10 ± 7e-11 mol s^-1 g^-1, Km(Methotrexate) 7.7e-06 ± 1.4e-06 M
Leishmania major: enzyme. Source: Biochemistry and regulation of folate and methotrexate transport in Leishmania major (PMID 2886498).
  forward direction; tissue promastigote; rate law Michaelis-Menten; 23 °C; concentration(Methotrexate) 5e-07 to 1e-05 M, Km(Methotrexate) 1.8e-06 ± 4e-07 M, Vmax 6.833e-10 ± 1.333e-10 mol s^-1 g^-1
  forward direction; tissue promastigote; inhibited by Folate; rate law Competitive inhibition; 23 °C; concentration(Methotrexate) 5e-07 to 1e-05 M, Ki(Folate) 8e-07 ± 4e-07 M
  forward direction; tissue promastigote; inhibited by 4-Aminobenzoyl glutamate; rate law Competitive inhibition; 23 °C; concentration(Methotrexate) 5e-07 to 1e-05 M, Ki(4-Aminobenzoyl glutamate) 1.7e-05 ± 4e-07 M
  forward direction; tissue promastigote; inhibited by 5-Formyltetrahydrofolate; rate law Competitive inhibition; 23 °C; concentration(Methotrexate) 5e-07 to 1e-05 M, Ki(5-Formyltetrahydrofolate) 5.6e-06 ± 3e-07 M
Mus musculus: enzyme. Source: Membrane protein changes in an L1210 leukemia cell line with a translocation defect in the methotrexate-tetrahydrofolate cofactor transport carrier (PMID 2777791).
  forward direction; tissue L1210 cell; inhibited by Cytarabine; concentration(Methotrexate) 7.5e-06 M, IC50(Cytosine arabinoside) 1.92e-08 ± 4.9e-09 M
  forward direction; tissue L1210 cell; inhibited by Daunorubicin; IC50(Daunorubicin) 1.45e-08 ± 6e-10 M, concentration(Methotrexate) 7.5e-06 M
  forward direction; tissue L1210 cell; inhibited by Melphalan; IC50(Melphalan) 4.8e-06 ± 1e-07 M, concentration(Methotrexate) 7.5e-06 M
  forward direction; tissue L1210 cell; inhibited by Vincristine; IC50(Vincristine) 8.6e-09 ± 1.3e-09 M, concentration(Methotrexate) 7.5e-06 M
  forward direction; tissue L1210 cell; inhibited by Trimetrexate; IC50(Trimetrexate) 4.1e-09 ± 6e-10 M, concentration(Methotrexate) 7.5e-06 M
  forward direction; tissue L1210 cell; inhibited by Cytarabine; IC50(Cytosine arabinoside) 1.24e-08 ± 1.6e-09 M, concentration(Methotrexate) 7.5e-06 M
  forward direction; tissue L1210 cell; inhibited by Daunorubicin; concentration(Methotrexate) 3e-05 M, IC50(Daunorubicin) 1.2e-08 ± 1e-10 M
  forward direction; tissue L1210 cell; inhibited by Melphalan; concentration(Methotrexate) 3e-05 M, IC50(Melphalan) 5.3e-06 ± 2e-07 M
  forward direction; tissue L1210 cell; inhibited by Vincristine; IC50(Vincristine) 1.7e-08 ± 4.6e-09 M, concentration(Methotrexate) 3e-05 M
  forward direction; tissue L1210 cell; inhibited by Trimetrexate; concentration(Methotrexate) 3e-05 M, IC50(Trimetrexate) 5.9e-09 ± 1.1e-09 M
  forward direction; tissue L1210 cell; rate law Michaelis-Menten; pH 7.2, 37 °C; concentration(Methotrexate) 1e-06 M, Vmax 1.455e-08 ± 2.167e-09 M s^-1, Km(Methotrexate) 4.03e-06 ± 1.01e-06 M
  forward direction; tissue L1210 cell; concentration(Methotrexate) 1e-06 M, Vmax 1.267e-09 ± 1.667e-10 M s^-1, Km(Methotrexate) 4.74e-06 ± 8.4e-07 M
  forward direction; tissue L1210 cell; concentration(Methotrexate) 1e-06 M, rate const. 0.004317 ± 0.00035 s^-1
  forward direction; tissue L1210 cell; rate const. 0.002917 ± 0.0002167 s^-1, concentration(Methotrexate) 1e-06 M
Oncorhynchus mykiss: enzyme, A0A089G2A6. Source: Molecular cloning and functional characterization of a rainbow trout liver Oatp (PMID 25218291).
  forward direction; tissue liver; rate law Michaelis-Menten; recombinant; pH 7.4, 37 °C; Km(Methotrexate) 1.34e-05 ± 4.5e-06 M, concentration(Methotrexate) 1e-07 to 7.5e-05 M
Also curated for: Homo sapiens EC - (PMID 15537867); Leishmania major EC - (PMID 2476435); Leishmania major EC - (PMID 2886498); Mus musculus EC - (PMID 2777791); Oncorhynchus mykiss EC - (PMID 25218291).

Reaction: Methotrexate <-> Methotrexate (SABIO-RK)
MetaNetX Reaction: MNXR132440